tRNA adenine (cpd17469) in ModelSEED biochemistry

formula C20H26N5O19P3R2, charge -4

Synonyms: Adenine in rRNA; Adenine in tRNA(Ala); tRNA(Ala) adenine

KEGG C17324, C20459, C20648

Consumed in:
- S-Adenosyl-L-methionine + tRNA adenine <=> S-Adenosyl-homocysteine + H+ + tRNA containing N6-methyladenine (rxn14338, EC 2.1.1.55)
- S-Adenosyl-L-methionine + tRNA adenine <=> S-Adenosyl-homocysteine + H+ + tRNA containing N1-methyladenine (rxn14343, EC 2.1.1.286, 2.1.1.287)
- S-Adenosyl-L-methionine + tRNA adenine <=> S-Adenosyl-homocysteine + H+ + rRNA containing N6-methyladenine (rxn39797)
- H2O + H+ + tRNA adenine <=> NH3 + tRNA hypoxanthine (rxn40086, EC 3.5.4.33)
- H2O + H+ + tRNA adenine <=> NH3 + tRNA(Ala) hypoxanthine (rxn40090, EC 3.5.4.34)
- tRNA adenine + L-Threonylcarbamoyladenylate <=> AMP + H+ + N6-L-Threonylcarbamoyladenine in tRNA (rxn40394, EC 2.6.99.4)
- 2 S-Adenosyl-L-methionine + tRNA adenine <=> 2 S-Adenosyl-homocysteine + 2 H+ + N6-Dimethyladenine in rRNA (rxn40451)